EC 3.5.1.64: Nalpha-benzyloxycarbonylleucine hydrolase (BRENDA)
Reaction: Nalpha-Benzyloxycarbonyl-L-leucine + H2O = benzyl alcohol + CO2 + L-leucine
Class: Hydrolases > Acting on carbon-nitrogen bonds, other than peptide bonds > In linear amides
Synonyms: hydrolase, benzyloxycarbonylleucine, Nalpha-benzyloxycarbonyl amino acid urethane hydrolase IV, urethane hydrolase IV

Protein in Soil bacterium: studied in [Matsumura 1985]
Substrates and products in Soil bacterium: substrate specificity [Matsumura 1985]; hydrolyzes urethane bonds in Nalpha-benzyloxycarbonyl amino acids [Matsumura 1985]; broadly selective amino acid specificity [Matsumura 1985]; specific for L-isomers [Matsumura 1985]; no activity with Nalpha-benzyloxycarbonyl-Trp, Nalpha-benzyloxycarbonyl-Pro, Nalpha-benzyloxycarbonyl-Arg, Nalpha-benzyloxycarbonyl-Lys, Nalpha-benzyloxycarbonyl-beta-Ala, Nalpha-benzyloxycarbonyl-D-Asp, Nalpha-benzyloxycarbonyl-D-Glu, Nalpha-benzyloxycarbonyl-D-Gln, Nalpha-benzyloxycarbonyl-Leu-NH2, Nalpha-tert-butoxycarbonyl-Trp, Nalpha-tert-butoxycarbonyl-Pro, Nalpha-tert-butoxycarbonyl-Arg, Nalpha-tert-butoxycarbonyl-Lys, Nalpha-tert-butoxycarbonyl-beta-Ala, Nalpha-tert-butoxycarbonyl-D-Leu, Nalpha-tert-butoxycarbonyl-D-Met, Nalpha-acetyl-Pro, Nalpha-acetyl-Arg, Nalpha-acetyl-Lys, Nalpha-methyl-Asp, Nalpha-amidino-Asp, Nalpha-tosyl-Glu, folic acid, methotrexate or casein [Matsumura 1985]; inactive toward Nalpha-benzyloxycarbonyl-D-amino acids [Matsumura 1985]; requires substrates with free carboxyl group of amino acids [Matsumura 1985]; Nalpha-(4-aminobenzoyl)-L-Glu + H2O -> 1-amino-4-hydroxybenzene + CO2 + L-Glu (poor substrate) [Matsumura 1985]; Nalpha-(4-hydroxybenzoyl)-L-Asp + H2O -> 1,4-dihydroxybenzene + CO2 + L-Asp (poor substrate) [Matsumura 1985]; Nalpha-acetyl-L-Asp + H2O -> methanol + CO2 + L-Asp (poor substrate) [Matsumura 1985]; Nalpha-acetyl-L-Glu + H2O -> methanol + CO2 + L-Glu (poor substrate) [Matsumura 1985]; Nalpha-acetyl-L-Leu + H2O -> methanol + CO2 + L-Leu (40% of the rate of Nalpha-benzyloxycarbonyl-Leu hydrolysis) [Matsumura 1985]; Nalpha-benzoyl-L-Glu + H2O -> phenol + CO2 + L-Glu [Matsumura 1985]; Nalpha-benzoyl-L-Leu + H2O -> phenol + CO2 + L-Leu [Matsumura 1985]; Nalpha-benzyloxycarbonyl-Gly + H2O -> benzyl alcohol + CO2 + Gly (poor substrate) [Matsumura 1985]; Nalpha-benzyloxycarbonyl-L-Ala + H2O -> benzyl alcohol + CO2 + L-Ala [Matsumura 1985]; Nalpha-benzyloxycarbonyl-L-Asn + H2O -> benzyl alcohol + CO2 + L-Asn (poor substrate) [Matsumura 1985]; Nalpha-benzyloxycarbonyl-L-Asp + H2O -> benzyl alcohol + CO2 + L-Asp [Matsumura 1985]; Nalpha-benzyloxycarbonyl-L-Cys + H2O -> benzyl alcohol + CO2 + L-Cys (poor substrate) [Matsumura 1985]; Nalpha-benzyloxycarbonyl-L-Gln + H2O -> benzyl alcohol + CO2 + L-Gln (poor substrate) [Matsumura 1985]; Nalpha-benzyloxycarbonyl-L-Glu + H2O -> benzyl alcohol + CO2 + L-Glu [Matsumura 1985]; Nalpha-benzyloxycarbonyl-L-His + H2O -> benzyl alcohol + CO2 + L-His (very poor substrate) [Matsumura 1985]
Substrates and products in Soil bacterium: Nalpha-benzyloxycarbonyl-L-Ile + H2O -> benzyl alcohol + CO2 + L-Ile (very poor substrate) [Matsumura 1985]; Nalpha-benzyloxycarbonyl-L-Met + H2O -> benzyl alcohol + CO2 + L-Met [Matsumura 1985]; Nalpha-benzyloxycarbonyl-L-Phe + H2O -> benzyl alcohol + CO2 + L-Phe (very poor substrate) [Matsumura 1985]; Nalpha-benzyloxycarbonyl-L-Ser + H2O -> benzyl alcohol + CO2 + L-Ser (poor substrate) [Matsumura 1985]; Nalpha-benzyloxycarbonyl-L-Thr + H2O -> benzyl alcohol + CO2 + L-Thr (very poor substrate) [Matsumura 1985]; Nalpha-benzyloxycarbonyl-L-Tyr + H2O -> benzyl alcohol + CO2 + L-Tyr (very poor substrate) [Matsumura 1985]; Nalpha-benzyloxycarbonyl-L-Val + H2O -> benzyl alcohol + CO2 + L-Val (poor substrate) [Matsumura 1985]; Nalpha-benzyloxycarbonyl-Leu + H2O -> benzyl alcohol + CO2 + L-Leu (best substrate) [Matsumura 1985]; Nalpha-tert-butoxycarbonyl-Gly + H2O -> tert-butanol + CO2 + Gly [Matsumura 1985]; Nalpha-tert-butoxycarbonyl-L-Ala + H2O -> tert-butanol + CO2 + L-Ala [Matsumura 1985]; Nalpha-tert-butoxycarbonyl-L-Asp + H2O -> tert-butanol + CO2 + L-Asp [Matsumura 1985]; Nalpha-tert-butoxycarbonyl-L-Gln + H2O -> tert-butanol + CO2 + L-Gln (poor substrate) [Matsumura 1985]; Nalpha-tert-butoxycarbonyl-L-Leu + H2O -> tert-butanol + CO2 + L-Leu (80% of the rate of Nalpha-benzyloxycarbonyl-Leu hydrolysis) [Matsumura 1985]; Nalpha-tert-butoxycarbonyl-L-Met + H2O -> tert-butanol + CO2 + L-Met (poor substrate) [Matsumura 1985]; Nalpha-tert-butoxycarbonyl-L-Val + H2O -> tert-butanol + CO2 + L-Val (poor substrate) [Matsumura 1985]
Metals and ions in Soil bacterium: Co2+ (required for activity, optimum concentration about 1 mM) [Matsumura 1985]; divalent cations (required for activity) [Matsumura 1985]; Zn2+ (required for activity, optimum concentration about 1 mM) [Matsumura 1985]
Inhibitors (-) in Soil bacterium: EDTA (1 mM: complete inhibition) [Matsumura 1985]; iodoacetate (1 mM: strong inhibition) [Matsumura 1985]; p-chloromercuribenzoate (1 mM: strong inhibition) [Matsumura 1985]
Subunits in Soil bacterium: strain F-96, x * 39000, SDS-PAGE [Matsumura 1985]
Molecular weight in Soil bacterium: 39000 Da (strain F-96, x * 39000, SDS-PAGE) [Matsumura 1985]; 116000 Da (strain F-96, gel filtration) [Matsumura 1985]
pH optimum in Soil bacterium: pI: 3.31 [Matsumura 1985]; 5.1 [Matsumura 1985]
Temperature optimum in Soil bacterium: 55 °C [Matsumura 1985]
pH stability in Soil bacterium: 6-7 (17 h, 37°C, stable at) [Matsumura 1985]
Thermal stability in Soil bacterium: 37 °C (17 h, pH 6-7, stable at) [Matsumura 1985]
Purification in Soil bacterium: strain F-96 [Matsumura 1985]

Protein in Soil bacterium F-96: studied in [Matsumura 1985]
Substrates and products in Soil bacterium F-96: substrate specificity [Matsumura 1985]; hydrolyzes urethane bonds in Nalpha-benzyloxycarbonyl amino acids [Matsumura 1985]; broadly selective amino acid specificity [Matsumura 1985]; specific for L-isomers [Matsumura 1985]; no activity with Nalpha-benzyloxycarbonyl-Trp, Nalpha-benzyloxycarbonyl-Pro, Nalpha-benzyloxycarbonyl-Arg, Nalpha-benzyloxycarbonyl-Lys, Nalpha-benzyloxycarbonyl-beta-Ala, Nalpha-benzyloxycarbonyl-D-Asp, Nalpha-benzyloxycarbonyl-D-Glu, Nalpha-benzyloxycarbonyl-D-Gln, Nalpha-benzyloxycarbonyl-Leu-NH2, Nalpha-tert-butoxycarbonyl-Trp, Nalpha-tert-butoxycarbonyl-Pro, Nalpha-tert-butoxycarbonyl-Arg, Nalpha-tert-butoxycarbonyl-Lys, Nalpha-tert-butoxycarbonyl-beta-Ala, Nalpha-tert-butoxycarbonyl-D-Leu, Nalpha-tert-butoxycarbonyl-D-Met, Nalpha-acetyl-Pro, Nalpha-acetyl-Arg, Nalpha-acetyl-Lys, Nalpha-methyl-Asp, Nalpha-amidino-Asp, Nalpha-tosyl-Glu, folic acid, methotrexate or casein [Matsumura 1985]

References:
[Matsumura 1985] Matsumura, E.; Shin, T.; Murao, S.; Sakaguchi, M.; Kawano, T. A novel enzyme, Nalpha-benzyloxycarbonyl amino acid urethane hydrolase IV (1985), Agric. Biol. Chem., 49, 3643-3645.